3-deoxy-D-manno-octulosonate biosynthesis in Salmonella gallinarum (strain 287/91 / NCTC 13346)

Class: Carbohydrate biosynthesis

Sub-pathway: 3-deoxy-D-manno-octulosonate from D-ribulose 5-phosphate
Step 2 of 3: 2-dehydro-3-deoxyphosphooctonate aldolase, gene kdsA (SG1345), UniProt B5R6I4, EC 2.5.1.55
  D-arabinose 5-phosphate + phosphoenolpyruvate + H2O = 3-deoxy-alpha-D-manno-2-octulosonate-8-phosphate + phosphate [RHEA:14053]
  Location: Cytoplasm
  Evidence for the pathway: by sequence model
